Complex: M-Calpain complex
Organism: Homo sapiens
Complex Portal accession: CPX-2674
Also called: CAPN2/S1 complex; Conventional Calpain complex; Calpain-2 complex; CAPN2/CAPNS1 complex
Assembly: Heterodimer

A calcium-dependent protease complex that processes the substrate by limited proteolysis rather than degrading it. In some cases the proteolytic action activates the substrate, for example, it cleaves CDK5R1/p35 (Q15078) into its p25 form that is associated with Alzheimer's disease. Involved in cytoskeletal remodeling, signal transduction and implicated in cell cycle regulation and apoptosis. Finely-balanced calpain homeostasis is required as both over and under-activation causes disease. Calpain complexes recognise their substrates based on a short peptide sequence. Inhibited by the intrinsically-unstructured calpastatin (P20810) by its tight binding to the calpain catalytic subunit.

Properties: Calpain (CAPN2/mCL) and its small regulatory subunit (CAPNS1/30K) bind via their respective 5th (of 5) EF-hand motifs. The N-terminus of CAPNS1 contains hydrophobic Gly-clusters, the Gly-rich domain. The catalytically-active cleft is rather deep and narrow which might explains calpain's preference for digesting inter-domain unstructured regions. It is formed by the two calpain protease core domains, PC1 and PC2, containing one Ca2+-binding sites per core. Calcium binding to several domains of both subunits releases the steric hindrance by allowing PC1 and PC2 to move closer to each other while the secondary structures remain essentially unchanged and may result in the dissociation of the small regulatory subunit from the catalytic subunits. Most other members of the calpain family of proteins do not require a regulatory subunit and are activated directly by calcium binding.

Gene Ontology: calcium ion binding (GO:0005509); calcium-dependent cysteine-type endopeptidase activity (GO:0004198); proteolysis (GO:0006508); calpain complex (GO:0110158)

Components:
1. CAPNS1 (Calpain small subunit 1, UniProt P04632), 1 copy
2. CAPN2 (Calpain-2 catalytic subunit, UniProt P17655), 1 copy

Ligands: Calcium ion (Ca2+, CHEBI:29108)
Antagonists: Calpastatin (CAST, P20810)
Disease: Autosomal recessive spastic paraplegia type 76 [EFO:0009019]: Spastic paraplegia-76 is an autosomal recessive neurologic disorder characterized by young-adult onset of slowly progressive spasticity of the lower limbs resulting in gait difficulties. Most affected individuals have upper limb involvement and additional features such as foot deformities and dysarthria. Cognition is unaffected.; Muscular dystrophy [MONDO:0020121]: Muscular dystrophy (MD) refers to a group of more than 30 genetic diseases characterized by progressive weakness and degeneration of the skeletal muscles that control movement.; Cataract [MONDO:0005129]: Partial or complete opacity of the crystalline lens of one or both eyes that decreases visual acuity and eventually results in blindness. Some cataracts appear in infancy or in childhood, but most develop in older individuals.; Alzheimer's disease [MONDO:0004975]: A progressive, neurodegenerative disease characterized by loss of function and death of nerve cells in several areas of the brain leading to loss of cognitive function such as memory and language.; Parkinson's disease [MONDO:0005180]: A progressive degenerative disorder of the central nervous system characterized by loss of dopamine producing neurons in the substantia nigra and the presence of Lewy bodies in the substantia nigra and locus coeruleus. Signs and symptoms include tremor which is most pronounced during rest, muscle rigidity, slowing of the voluntary movements, a tendency to fall back, and a mask-like facial expression.; Rheumatoid arthritis [EFO:0000685]: A chronic, systemic autoimmune disorder characterized by inflammation in the synovial membranes and articular surfaces. It manifests primarily as a symmetric, erosive polyarthritis that spares the axial skeleton and is typically associated with the presence in the serum of rheumatoid factor.; Ischemia reperfusion injury [EFO:0002687]: Adverse functional, metabolic, or structural changes in ischemic tissues resulting from the restoration of blood flow to the tissue (reperfusion), including swelling; hemorrhage; necrosis; and damage from free radicals. The most common instance is myocardial reperfusion injury.; In general, under disease/damaged conditions, such as muscular dystrophy, cardiomyopathy, traumatic ischemia, or lissencephaly, the over-activation of conventional calpains (probably due to compromised intracellular Ca2+ homeostasis) has been identified as an exacerbating factor.
EC: 3.4.22.52
PDB structures: 1kfu, 1kfx
hu.MAP: huMAP3_03767.1
Evidence: physical interaction evidence used in manual assertion (ECO:0000353); intact:EBI-1028987
References: PMID 21864727, PMID 10639123, PMID 22711986, PMID 9271093, PMID 21849499